alvocidib
organism not stated, Comparative Toxicogenomics Database, MeSH C077990

Alvocidib results in decreased activity of protein:
- CDK1, CDK2, CDK4 (PMID 11464216)
- CDK9 (PMID 20663931)

Alvocidib results in increased expression of protein:
- CDKN1A, CDKN1B, TP53 (PMID 15180955)

Alvocidib results in increased activity of protein:
- CASP3 (PMID 12688354)

Alvocidib results in decreased expression of protein:
- MCL1 (PMID 21417417)

Alvocidib results in decreased phosphorylation of protein:
- RB1 (PMID 15180955)

Interactions in context:
- alvocidib binds to and results in decreased activity of CDK9 protein (PMID 15014036)

Effects on cell and tissue processes:
- alvocidib promotes the reaction [Fluorouracil results in increased apoptotic process] (PMID 19934304)
- alvocidib results in increased apoptotic process, in B-Lymphocytes, Tumor Cells, Cultured (PMID 17906454)
- alvocidib results in increased apoptotic process, in B-Lymphocytes, Cell Line, Tumor (PMID 12688354)
- alvocidib results in increased apoptotic process, in Spleen (PMID 9516149)
- alvocidib results in increased apoptotic process, in Thymus Gland (PMID 9516149)
- alvocidib results in increased apoptotic process, in Lymph Nodes (PMID 9516149)
- benzyloxycarbonyl-leucyl-glutamyl-histidyl-aspartic acid fluoromethyl ketone inhibits the reaction [alvocidib results in increased apoptotic process], in B-Lymphocytes, Cell Line, Tumor (PMID 12688354)
- alvocidib results in decreased cell cycle, in Cells (PMID 9639406)
- alvocidib results in decreased cell cycle (PMID 11482875)
- alvocidib results in decreased cell cycle, in Coronary Vessels, Myocytes, Smooth Muscle (PMID 15180955)
- alvocidib results in decreased cell population proliferation, in Coronary Vessels, Myocytes, Smooth Muscle (PMID 15180955)
